LINC02356 (Homo sapiens): relations recorded in Comparative Toxicogenomics Database

LINC02356 is affected by aristolochic acid A [PMID 33212167].